Curated chemical-gene interactions, Comparative Toxicogenomics Database
Organism: Homo sapiens

The compound results in decreased activity of protein:
- ABHD16A, FAAH, PLA2G7 (PMID 18657971)

Compound: 1,6-bis(cyclohexyloximinocarbonyl)hexane (MeSH C036535)
